Caption: . (A) HR-ESI-MS spectra of 3 obtained from feeding experiments. (a) Control; (b) after feeding of l-[U-13C, 15N]methionine (only four carbons and one nitrogen are found in the final product, Fig. S17); (c) after feeding of l-[methyl-2H3]methionine (no d incorporated) showing that the aminobutyryl moiety of methionine (without S-methyl) is incorporated into the final product 3. (B) (a) Proposed biosynthetic pathway of colibactin up to intermediate 4 involving 1 and 2 tethered to the assembly line. After release of 4 and decarboxylation of the β-keto-acid, 3 is formed by intramolecular cyclization analogous to Dieckmann condensation. (b) A hypothesis for ACC biosynthesis and then loading on ClbH; (c) alternative hypothesis for loading of methionine onto ClbH and then conversion to ACC on the T domain catalyzed by A2 domain. (C) Biosynthesis of ACC moiety in other organisms. (a) Biosynthesis of ACC in the ethylene pathway in higher plants;, (b) incorporation of l-[U-13C]methionine into cytotrienin A showed that the ACC unit originates from methionine in Streptomyces sp. RK95-74; (c) biosynthetic pathway of the coronamic acid (CMA) moiety of coronatine in P. syringae strains., C, condensation domain; A, adenylation domain; T, thiolation domain; E, epimerization domain; KS, ketosynthase domain; AT, acyltransferase domain; DH, dehydratase domain; KR, ketoreductase domain; ER, enoyl reductase domain; SAM, S-adenosylmethionine; ACC, 1-aminocyclopropanecarboxylic acid.
Paper: Two more pieces of the colibactin genotoxin puzzle from Escherichia coli show incorporation of an unusual 1-aminocyclopropanecarboxylic acid moiety †Electronic supplementary information (ESI) available: Experimental methods, supplementary tables and figures including information on mutants and NMR spectra of compounds. See DOI: 10.1039/c5sc00101c Click here for additional data file.  . Xiaoying Bian, et al. Chem Sci. 2015 May 1;6(5):3154-3160. PMC5490422, F4
Pathway figure: Two more pieces of the colibactin genotoxin puzzle from Escherichia coli
